Organism: Homo sapiens

Regulation collected from pathway and interaction resources:
1. HDAC3 (Histone deacetylase 3) activates [this complex] [SIGNOR; PMID 23213415]

Intercellular roles and location: intracellular

Target: E2F1+HDAC1+SMAD7
Identifier: complex of O15105_Q01094_Q13547